UDP-N-acetyl-alpha-D-glucosamine biosynthesis in Streptococcus thermophilus (strain CNRZ 1066)

Class: Nucleotide-sugar biosynthesis

Sub-pathway: N-acetyl-alpha-D-glucosamine 1-phosphate from alpha-D-glucosamine 6-phosphate (route II)
Step 2 of 2: Bifunctional protein GlmU, gene glmU (str0563), UniProt Q5M0U2, EC 2.7.7.23, 2.3.1.157
  alpha-D-glucosamine 1-phosphate + acetyl-CoA = N-acetyl-alpha-D-glucosamine 1-phosphate + CoA + H(+) [RHEA:13725]
  N-acetyl-alpha-D-glucosamine 1-phosphate + UTP + H(+) = UDP-N-acetyl-alpha-D-glucosamine + diphosphate [RHEA:13509]
  Cofactors: Mg(2+)
  Location: Cytoplasm
  Function: Catalyzes the last two sequential reactions in the de novo biosynthetic pathway for UDP-N-acetylglucosamine (UDP-GlcNAc). The C-terminal domain catalyzes the transfer of acetyl group from acetyl coenzyme A to glucosamine-1-phosphate (GlcN-1-P) to produce N-acetylglucosamine-1-phosphate (GlcNAc-1-P), which is converted into UDP-GlcNAc by the transfer of uridine 5-monophosphate (from uridine 5-triphosphate), a reaction catalyzed by the N-terminal domain.
  Evidence for the pathway: by sequence model

Sub-pathway: UDP-N-acetyl-alpha-D-glucosamine from N-acetyl-alpha-D-glucosamine 1-phosphate
Step 1 of 1: Bifunctional protein GlmU, gene glmU (str0563), UniProt Q5M0U2, EC 2.7.7.23, 2.3.1.157
  alpha-D-glucosamine 1-phosphate + acetyl-CoA = N-acetyl-alpha-D-glucosamine 1-phosphate + CoA + H(+) [RHEA:13725]
  N-acetyl-alpha-D-glucosamine 1-phosphate + UTP + H(+) = UDP-N-acetyl-alpha-D-glucosamine + diphosphate [RHEA:13509]
  Cofactors: Mg(2+)
  Location: Cytoplasm
  Evidence for the pathway: by sequence model
